Organism: Homo sapiens
Assembly: Heterotetramer

Components:
GRIK1 (Glutamate receptor ionotropic, kainate 1, UniProt P39086), 2 copies
GRIK3 (Glutamate receptor ionotropic, kainate 3, UniProt Q13003), 2 copies
GRIK4 (Glutamate receptor ionotropic, kainate 4, UniProt Q16099), 2 copies

Evidence: biological system reconstruction evidence based on paralogy evidence used in manual assertion (ECO:0005546)
References: PMID 34706237

Complex: GLUK1-GLUK3-GLUK4 glutamate ionotropic kainate-type receptor complex
Complex Portal accession: CPX-8633
Also called: GRIK1/3/4 receptor complex; GluK1/K3/K4 receptor complex; KAR receptor complex; Glutamate receptor complex

An ionotropic glutamate receptor which localizes either post-synaptically to drive synaptic depolarization or pre-synaptically to regulate neurotransmitter release. Belonging to the kainate-type glutamate receptors (KARs) sub-family, GluKs are ligand-gated cation channels activated by the neurotransmitter l-glutamate. GluKs play complex roles in neural development and CNS function.

Properties: Binding to L-glutamate results in a conformational change which leads to the opening of the cation channel. This causes the conversion of a chemical signal into an electrical impulse and an influx of calcium and sodium ions, leading to membrane depolarization. The receptor then desensitizes rapidly and enters a transient inactive state, characterized by the presence of the bound agonist. GlLUK4 is an obligate heterotetramer which requires GluKs 1-3 to reach the neuronal surface. GluK1/K3/K4 tetramers are thought to form in any combination of a 2:1:1, 1:2:1 or a 1:1:2 stoichiometry.

Gene Ontology: glutamatergic synapse (GO:0098978); kainate selective glutamate receptor complex (GO:0032983); glutamate receptor signaling pathway (GO:0007215); kainate selective glutamate receptor activity (GO:0015277); glutamate binding (GO:0016595)